 (cpd32553) in ModelSEED biochemistry

formula C111H183NO52P2, charge -2; SMILES CC(=O)N[C@H]1[C@@H](OP(=O)([O-])OP(=O)([O-])OC/C=C(/C)CC/C=C(/C)CC/C=C(/C)CC/C=C(/C)CC/C=C(/C)CC/C=C(/C)CC/C=C(/C)CC/C=C(/C)CC/C=C(\C)CC/C=C(\C)CCC=C(C)C)O[C@H](CO)[C@@H](O)[C@@H]1O[C@H]1O[C@H](CO)[C@@H](O)[C@H](O[C@H]2O[C@H](CO)[C@@H](O)[C@H](O[C@H]3O[C@H](CO)[C@@H](O)[C@H](O[C@H]4O[C@H](CO)[C@@H](O)[C@H](O)[C@@H]4O[C@H]4O[C@H](CO)[C@@H](O)[C@H](O)[C@@H]4O[C@H]4O[C@H](CO)[C@@H](O)[C@H](O)[C@@H]4O[C@H]4O[C@H](CO)[C@@H](O)[C@H](O[C@H]5O[C@H](CO)[C@@H](O)[C@H](O)[C@@H]5O)[C@@H]4O)[C@@H]3O)[C@@H]2O)[C@@H]1O; InChIKey FASIYKJMPAIKEC-JBTRSKIRSA-L

Synonyms: alpha-D-Man-(1->3)-alpha-D-Man-(1->2)-alpha-D-Man-(1->2)-alpha-D-Man-(1->2)-alpha-D-Man-(1->3)-; alpha-D-Man-(1->3)-alpha-D-Man-(1->3)-alpha-D-Man-(1->3)-alphaGlcNAc-PP-Und; alpha-D-mannosyl-(1->3)-alpha-D-mannosyl-(1->2)-alpha-D-mannosyl-(1->2)-alpha-D-mannosyl-(1->2)-alpha-D-mannosyl-(1->3)-

MetaCyc CPD-24278, GLYCO-CT-PHOSPHATE, Glyco-CT-Stemtype-ALL

Formed in:
- 5 GDP-mannose + Man3-GlcNAc-PP-undecaprenol <=> 5 GDP + 5 H+ +  (rxn60262)
Consumed in:
- 5 GDP-mannose +  <=> 5 GDP + 5 H+ + [alpha-D-Man-(1->3)-alpha-D-Man-(1->2)-alpha-D-Man-(1->2)-alpha-D-Man-(1->2)-alpha-D-Man-(1->3)]n-alpha-D-Man-(1->3)-alpha-D-Man-(1->3)-alpha-D-Man-(1->3)-alphaGlcNAc-PP-Und (rxn57318)